Target: SELL
Organism: Homo sapiens
Identifier: P14151
Protein name: L-selectin

Regulation collected from pathway and interaction resources:
SELPLG (P-selectin glycoprotein ligand 1) acts on SELL [CellChatDB, CellPhoneDB, CellTalkDB, Fantom5, HPRD, ICELLNET, Ramilowski2015, STRING, connectomeDB2020, iTALK; PMID 18250165, 8892633, 8896607, 10725346]
CD34 (Hematopoietic progenitor cell antigen CD34) activates SELL [CellPhoneDB, CellTalkDB, EMBRACE, Fantom5, HPMR, ICELLNET, KEGG, Ramilowski2015, STRING, Wang, connectomeDB2020, iTALK; PMID 12889478, 7692600, 35922511]
VCAN (Versican core protein) acts on SELL [CellTalkDB, Fantom5, HINT, ICELLNET, InnateDB, STRING, iTALK; PMID 32196115, 10221651, 10950950]
CALM1 (Calmodulin-1) acts on SELL [CellTalkDB, Fantom5, HINT, iTALK; PMID 21664913, 22711531]
PODXL2 (Podocalyxin-like protein 2) activates SELL [CellPhoneDB, CellTalkDB, Fantom5, HPMR, HPRD, ICELLNET, Ramilowski2015, Wang, connectomeDB2020, iTALK; PMID 12889478, 18606703]
CALM2 (Calmodulin-2) acts on SELL [CellTalkDB, Fantom5, iTALK; PMID 32196115]
CALM3 (Calmodulin-3) acts on SELL [CellTalkDB, Fantom5, iTALK; PMID 32196115]
CFH (Complement factor H) activates SELL [CellTalkDB, Fantom5, HPMR, HPRD, ICELLNET, Ramilowski2015, Wang, connectomeDB2020, iTALK; PMID 10377245]
FOXO1 (Forkhead box protein O1) acts on SELL [SPIKE; PMID 18713968]
MUC7 (Mucin-7) acts on SELL [CellTalkDB, Fantom5, HPRD, ICELLNET, Ramilowski2015, connectomeDB2020, iTALK; PMID 9538010]
PODXL (Podocalyxin) acts on SELL [CellPhoneDB, CellTalkDB, Fantom5, HPRD, ICELLNET, Ramilowski2015, connectomeDB2020, iTALK; PMID 9625756]
PRKCA (Protein kinase C alpha type) acts on SELL [InnateDB, PhosphoPoint; PMID 15192100]
PRKCI (Protein kinase C iota type) acts on SELL [InnateDB, PhosphoPoint; PMID 15192100]
PRKCQ (Protein kinase C theta type) acts on SELL [InnateDB, PhosphoPoint; PMID 15192100]
Signalling regulators without a cited paper, each activates SELL: CXCR4 [Wang]
KLF2 (Krueppel-like factor 2) induces transcription of SELL [ExTRI, TRRUST, DoRothEA confidence D; PMID 17548599, 19136962, 20146713, 21160050, 21382345, 23133314]
FOXO1 (Forkhead box protein O1) induces transcription of SELL [ExTRI, GEREDB, NTNU.Curated, TFe, DoRothEA confidence A; PMID 18713968, 18978794, 19136962, 23133314]
ETS1 (Protein C-ets-1) induces transcription of SELL [ARACNe-GTEx, ExTRI, NTNU.Curated, PAZAR, DoRothEA confidence D; PMID 23133314]
FOXP3 (Forkhead box protein P3) regulates transcription of SELL [HTRIdb; PMID 20554955]
MZF1 (Myeloid zinc finger 1) induces transcription of SELL [ExTRI, NTNU.Curated; PMID 23133314]
Binding partners, no direction known: GRB2 [HPRD, InnateDB; PMID 8986819]; SELE [HPMR, HPRD, InnateDB; PMID 9024699]

Intercellular roles and location: adhesion, cell adhesion, cell surface, cell surface ligand, ecm, extracellular, intracellular, plasma membrane, plasma membrane transmembrane, receptor, transmembrane